Target: hsa-miR-193b-3p
Organism: Homo sapiens
Identifier: MIMAT0002819

Regulation collected from pathway and interaction resources:
CEBPD (CCAAT/enhancer-binding protein delta) induces transcription of hsa-miR-193b-3p [TransmiR; PMID 27918099]
CFTR (Cystic fibrosis transmembrane conductance regulator) induces transcription of hsa-miR-193b-3p [TransmiR; PMID 22797075]
NFE2L2 (Nuclear factor erythroid 2-related factor 2) regulates transcription of hsa-miR-193b-3p [TransmiR; PMID 22581777]
RELA (Transcription factor p65) induces transcription of hsa-miR-193b-3p [TransmiR; PMID 25200074]
TP53 (Cellular tumor antigen p53) induces transcription of hsa-miR-193b-3p [TransmiR; PMID 24149576]